L-valine biosynthesis in Xanthomonas campestris pv. campestris (strain ATCC 33913 / DSM 3586 / NCPPB 528 / LMG 568 / P 25)

Class: Amino-acid biosynthesis

Sub-pathway: L-valine from pyruvate
Step 2 of 4: Ketol-acid reductoisomerase (NADP(+)), gene ilvC (XCC3323), UniProt Q8P5L5, EC 1.1.1.86
  (2R)-2,3-dihydroxy-3-methylbutanoate + NADP(+) = (2S)-2-acetolactate + NADPH + H(+) [RHEA:22068]
  (2R,3R)-2,3-dihydroxy-3-methylpentanoate + NADP(+) = (S)-2-ethyl-2-hydroxy-3-oxobutanoate + NADPH + H(+) [RHEA:13493]
  Cofactors: Mg(2+)
  Function: Involved in the biosynthesis of branched-chain amino acids (BCAA). Catalyzes an alkyl-migration followed by a ketol-acid reduction of (S)-2-acetolactate (S2AL) to yield (R)-2,3-dihydroxy-isovalerate. In the isomerase reaction, S2AL is rearranged via a Mg-dependent methyl migration to produce 3-hydroxy-3-methyl-2-ketobutyrate (HMKB). In the reductase reaction, this 2-ketoacid undergoes a metal-dependent reduction by NADPH to yield (R)-2,3-dihydroxy-isovalerate.
  Evidence for the pathway: by sequence model
Step 3 of 4: Dihydroxy-acid dehydratase, gene ilvD (XCC0345), UniProt Q8PDJ3, EC 4.2.1.9
  (2R)-2,3-dihydroxy-3-methylbutanoate => 3-methyl-2-oxobutanoate + H2O [RHEA:24809]
  (2R,3R)-2,3-dihydroxy-3-methylpentanoate => (S)-3-methyl-2-oxopentanoate + H2O [RHEA:27694]
  Cofactors: [2Fe-2S] cluster, Mg(2+)
  Evidence for the pathway: by sequence model
